Mycotoxin biosynthesis in Aspergillus niger (strain ATCC MYA-4892 / CBS 513.88 / FGSC A1513)

Class: Mycotoxin biosynthesis

Member: Probable cyclase otaY, UniProt P0DUR9, EC 5.-.-.-
  Function: Probable cyclase; part of the gene cluster that mediates the biosynthesis of ochratoxin A (OTA), a mycotoxin composed of a chlorinated type I polyketide dihydroisocoumarin moiety linked to L-phenylalanine, and demonstrated to have nephrotoxic, immunotoxic, genotoxic, neurotoxic, and teratogenic properties (PubMed:33391201). OtaY is probably involved in the polyketide cyclization (Probable) (PubMed:33391201). The pathway begins with the highly reducing polyketide synthase otaA that catalyzes the formation of the isocoumarin group during the initial stages of biosynthesis, starting from one acetate and 4 malonate units, to originate the characteristic pentaketide skeleton 7-methylmellein (7-MM) of the OTA molecule. The newly identified cyclase otaY might be involved in the polyketide cyclization reaction during the initial steps of the OTA biosynthesis. 7-MM is then oxidized into 7-carboxymellein (also called ochratoxin beta) by the cytochrome P450 monooxygenase otaC. The NRPS encoded by the otaB gene is involved in the linking of phenylalanine to the dihydroisocoumarin ring. The reaction catalyzed by NRPS results in the production of ochratoxin B (OTB), which is the non-chlorinated analog of OTA and which subsequently serves as the substrate of the halogenase otaD for chlorination activity to form the final molecular structure of OTA, containing a chlorine atom in the C-5 position of the molecule (Probable) (PubMed:27667988, PubMed:33391201).
  Evidence for the pathway: curator inference (PMID:33391201)
Member: Highly reducing polyketide synthase otaA, gene otaA, UniProt A2R6H1, EC 2.3.1.-
  4 malonyl-CoA + acetyl-CoA + 5 NADPH + 9 H(+) => 7-methylmellein + 3 CO2 + 5 NADP(+) + 5 CoA + 4 H2O [RHEA:72767] PMID:27959549
  Cofactors: pantetheine 4'-phosphate
  Function: Highly reducing polyketide synthase; part of the gene cluster that mediates the biosynthesis of ochratoxin A (OTA), a mycotoxin composed of a chlorinated type I polyketide dihydroisocoumarin moiety linked to L-phenylalanine, and demonstrated to have nephrotoxic, immunotoxic, genotoxic, neurotoxic, and teratogenic properties (PubMed:27667988, PubMed:27959549). OtaA catalyzes the condensation of one acetate and 4 malonate units to form the isocoumarin group (PubMed:27959549). The pathway begins with the highly reducing polyketide synthase otaA that catalyzes the formation of the isocoumarin group during the initial stages of biosynthesis, starting from one acetate and 4 malonate units, to originate the characteristic pentaketide skeleton 7-methylmellein (7-MM) of the OTA molecule. The newly identified cyclase otaY might be involved in the polyketide cyclization reaction during the initial steps of the OTA biosynthesis. 7-MM is then oxidized into 7-carboxymellein (also called ochratoxin beta) by the cytochrome P450 monooxygenase otaC. The NRPS encoded by the otaB gene is involved in the linking of phenylalanine to the dihydroisocoumarin ring. The reaction catalyzed by NRPS results in the production of ochratoxin B (OTB), which is the non-chlorinated analog of OTA and which subsequently serves as the substrate of the halogenase otaD for chlorination activity to form the final molecular structure of OTA, containing a chlorine atom in the C-5 position of the molecule (Probable) (PubMed:27667988, PubMed:33391201).
  Evidence for the pathway: experimental (PMID:27959549)
Member: Nonribosomal peptide synthetase otaB, gene otaB, UniProt A2R6H0, EC 6.3.2.-
  7-carboxymellein + L-phenylalanine + ATP => ochratoxin B + ADP + phosphate + H(+) [RHEA:72775] PMID:27667988
  Evidence for the pathway: by similarity
Member: Cytochrome P450 monooxygenase otaC, gene otaC, UniProt A2R6G9, EC 1.14.14.-
  7-methylmellein + 3 reduced [NADPH--hemoprotein reductase] + 3 O2 => 7-carboxymellein + 3 oxidized [NADPH--hemoprotein reductase] + 4 H2O + 4 H(+) [RHEA:72771] PMID:27667988
  Cofactors: heme
  Location: Membrane; Single-pass membrane protein
  Function: Cytochrome P450 monooxygenase; part of the gene cluster that mediates the biosynthesis of ochratoxin A (OTA), a mycotoxin composed of a chlorinated type I polyketide dihydroisocoumarin moiety linked to L-phenylalanine, and demonstrated to have nephrotoxic, immunotoxic, genotoxic, neurotoxic, and teratogenic properties (PubMed:27667988). OtaC catalyzes the oxidation of 7-methylmellein (7-MM) into 7-carboxymellein (By similarity). The pathway begins with the highly reducing polyketide synthase otaA that catalyzes the formation of the isocoumarin group during the initial stages of biosynthesis, starting from one acetate and 4 malonate units, to originate the characteristic pentaketide skeleton 7-methylmellein (7-MM) of the OTA molecule. The newly identified cyclase otaY might be involved in the polyketide cyclization reaction during the initial steps of the OTA biosynthesis. 7-MM is then oxidized into 7-carboxymellein (also called ochratoxin beta) by the cytochrome P450 monooxygenase otaC. The NRPS encoded by the otaB gene is involved in the linking of phenylalanine to the dihydroisocoumarin ring. The reaction catalyzed by NRPS results in the production of ochratoxin B (OTB), which is the non-chlorinated analog of OTA and which subsequently serves as the substrate of the halogenase otaD for chlorination activity to form the final molecular structure of OTA, containing a chlorine atom in the C-5 position of the molecule (Probable) (PubMed:27667988, PubMed:33391201).
  Evidence for the pathway: by similarity
Member: Flavin-dependent halogenase otaD, gene otaD, UniProt A2R6G7, EC 1.14.19.-
  ochratoxin B + FADH2 + chloride + O2 => ochratoxin A + FAD + 2 H2O [RHEA:72779]
  Function: Flavin-dependent halogenase; part of the gene cluster that mediates the biosynthesis of ochratoxin A (OTA), a mycotoxin composed of a chlorinated type I polyketide dihydroisocoumarin moiety linked to L-phenylalanine, and demonstrated to have nephrotoxic, immunotoxic, genotoxic, neurotoxic, and teratogenic properties (PubMed:27667988, PubMed:33391201). OtaD chlorinates ochratoxin B (OTB) at the C-5 position to form OTA (By similarity). The pathway begins with the highly reducing polyketide synthase otaA that catalyzes the formation of the isocoumarin group during the initial stages of biosynthesis, starting from one acetate and 4 malonate units, to originate the characteristic pentaketide skeleton 7-methylmellein (7-MM) of the OTA molecule. The newly identified cyclase otaY might be involved in the polyketide cyclization reaction during the initial steps of the OTA biosynthesis. 7-MM is then oxidized into 7-carboxymellein (also called ochratoxin beta) by the cytochrome P450 monooxygenase otaC. The NRPS encoded by the otaB gene is involved in the linking of phenylalanine to the dihydroisocoumarin ring. The reaction catalyzed by NRPS results in the production of ochratoxin B (OTB), which is the non-chlorinated analog of OTA and which subsequently serves as the substrate of the halogenase otaD for chlorination activity to form the final molecular structure of OTA, containing a chlorine atom in the C-5 position of the molecule (Probable) (PubMed:27667988, PubMed:33391201).
  Evidence for the pathway: by similarity
